Acyl-protein thioester (cpd16307) in ModelSEED biochemistry

formula C7H9N2O3R3S, charge 0, mass 1231.0; SMILES *CCC(=O)SC[C@H](NC(*)=O)C(=O)N*

Synonyms: Protein S-acyl-L-cysteine

KEGG C03371

Formed in:
- ATP + Protein + Acid <=> PPi + AMP + Acyl-protein thioester (rxn11555, EC 6.2.1.19)
- ATP + Higher fatty acid + Protein L-cysteine <=> PPi + AMP + H+ + Acyl-protein thioester (rxn39295)
- NADP + Long-chain aldehyde + Protein L-cysteine <=> NADPH + H+ + Acyl-protein thioester (rxn40319)